Slc26a9 (MGI:MGI:2444594)
GO-CAM causal activity model. Organism: Mus musculus.

Annotated activities:
- Slc26a9 has bicarbonate transmembrane transporter activity [direct assay: PMID 15800055]
- Slc26a9 has chloride:bicarbonate antiporter activity [direct assay: PMID 15800055]
- Slc26a9 acts causally upstream of or within regulation of pH [direct assay: PMID 15800055]
- Slc26a9 acts causally upstream of or within chloride transport [direct assay: PMID 15800055]
- Slc26a9 acts causally upstream of or within bicarbonate transport [direct assay: PMID 15800055]
Other statements:
- Slc26a9 (located in apical plasma membrane) [direct assay: PMID 15800055]